Organism: Homo sapiens
Source: miRTarBase
Content: experimentally tested microRNA to target interactions; genes are those of the organism named

Weak evidence from HITS-CLIP, PMID 19536157 (4):
MYORG, SLFN12, STK35, TAOK1

Weak evidence from HITS-CLIP, PMID 23313552 (4):
- TBXA2R (thromboxane A2 receptor)
- CHST6 (carbohydrate sulfotransferase 6)
- ITGA3 (integrin subunit alpha 3)
- SETD1A (SET domain containing 1A, histone lysine methyltransferase)

Weak evidence from HITS-CLIP, PMID 23824327 (9):
ATL3, CCNF, CD40LG, CLPB, FNBP1, HOXB5, HOXD11, P3H2, RSRC1

Weak evidence from HITS-CLIP, PMID 27418678 (1):
KIF3B

Weak evidence from HITS-CLIP, PMID 28735896 (1):
- ETV3 (ETS variant transcription factor 3)

Weak evidence from PAR-CLIP, PMID 20371350 (18):
- ANKRD52 (ankyrin repeat domain 52)
- CC2D1B (coiled-coil and C2 domain containing 1B)
- CDADC1 (cytidine and dCMP deaminase domain containing 1)
- COL1A2 (collagen type I alpha 2 chain)
- CRMP1 (collapsin response mediator protein 1)
- DCAF7 (DDB1 and CUL4 associated factor 7)
- DIPK2B (divergent protein kinase domain 2B)
- HNRNPAB (heterogeneous nuclear ribonucleoprotein A/B)
- IWS1 (interacts with SUPT6H, CTD assembly factor 1)
- LINC02907 (long independently transcribed non-coding RNA 2907)
- LPCAT3 (lysophosphatidylcholine acyltransferase 3)
- PRELP (proline and arginine rich end leucine rich repeat protein)
- RAP1GAP2 (RAP1 GTPase activating protein 2)
- RPP25 (ribonuclease P/MRP subunit p25)
- RUNX3 (RUNX family transcription factor 3)
- THRA (thyroid hormone receptor alpha)
- VPS37D (VPS37D subunit of ESCRT-I)
- ZBTB7A (zinc finger and BTB domain containing 7A)

Weak evidence from PAR-CLIP, PMID 21572407 (2):
ORMDL3, TRIM44

Weak evidence from PAR-CLIP, PMID 22012620 (2):
PHC1, AR

Weak evidence from PAR-CLIP, PMID 22100165 (2):
- WNT9B (Wnt family member 9B)
- XPO6 (exportin 6)

Weak evidence from PAR-CLIP, PMID 22291592 (1):
PADI1

Weak evidence from PAR-CLIP, PMID 23446348 (3):
DIRAS2, GDI1, MAP7D1

Weak evidence from PAR-CLIP, PMID 23592263 (148):
- ABCC6 (ATP binding cassette subfamily C member 6)
- ABL1 (ABL proto-oncogene 1, non-receptor tyrosine kinase)
- ACTB (actin beta)
- ADCY9 (adenylate cyclase 9)
- AFF2 (ALF transcription elongation factor 2)
- AGO2 (argonaute RISC catalytic component 2)
- AIP (AHR interacting HSP90 co-chaperone)
- ANK1 (ankyrin 1)
- ANKRD13B (ankyrin repeat domain 13B)
- ARIH1 (ariadne RBR E3 ubiquitin protein ligase 1)
- ATXN7L3 (ataxin 7 like 3)
- B3GALNT2 (beta-1,3-N-acetylgalactosaminyltransferase 2)
- BDNF-AS (BDNF antisense RNA)
- BRPF1 (bromodomain and PHD finger containing 1)
- BTG2 (BTG anti-proliferation factor 2)
- CALML3 (calmodulin like 3)
- CALR (calreticulin)
- CAMK2A (calcium/calmodulin dependent protein kinase II alpha)
- CCDC77 (coiled-coil domain containing 77)
- CCL22 (C-C motif chemokine ligand 22)
- CITED4 (Cbp/p300 interacting transactivator with ED-rich tail 4)
- CLIP2 (CAP-Gly domain containing linker protein 2)
- CST9 (cystatin 9)
- CSTF2 (cleavage stimulation factor subunit 2)
- CXCL16 (C-X-C motif chemokine ligand 16)
- DDA1 (DET1 and DDB1 associated 1)
- DDX6 (DEAD-box helicase 6)
- DLGAP3 (DLG associated protein 3)
- DTX2 (deltex E3 ubiquitin ligase 2)
- DUSP7 (dual specificity phosphatase 7)
- DYRK2 (dual specificity tyrosine phosphorylation regulated kinase 2)
- EFNA3 (ephrin A3)
- EMID1 (EMI domain containing 1)
- ERC1 (ELKS/RAB6-interacting/CAST family member 1)
- FBXO40 (F-box protein 40)
- FGFR4 (fibroblast growth factor receptor 4)
- FN3K (fructosamine 3 kinase)
- FOSL1 (FOS like 1, AP-1 transcription factor subunit)
- GATA6 (GATA binding protein 6)
- GATAD2A (GATA zinc finger domain containing 2A)
- GDF5-AS1 (GDF5 antisense RNA 1)
- GP5 (glycoprotein V platelet)
- GRINA (glutamate ionotropic receptor NMDA type subunit associated protein 1)
- GRWD1 (glutamate rich WD repeat containing 1)
- HACD2 (3-hydroxyacyl-CoA dehydratase 2)
- HACE1 (HECT domain and ankyrin repeat containing E3 ubiquitin protein ligase 1)
- HAND2 (heart and neural crest derivatives expressed 2)
- HHIP (hedgehog interacting protein)
- IGF1R (insulin like growth factor 1 receptor)
- ILK (integrin linked kinase)
- IRX2-DT (IRX2 divergent transcript)
- KBTBD3 (kelch repeat and BTB domain containing 3)
- KHSRP (KH-type splicing regulatory protein)
- KLHL28 (kelch like family member 28)
- LDOC1 (LDOC1 regulator of NFKB signaling)
- LINGO3 (leucine rich repeat and Ig domain containing 3)
- LNPK (lunapark, ER junction formation factor)
- LRP3 (LDL receptor related protein 3)
- LRRC45 (leucine rich repeat containing 45)
- LRRC58 (leucine rich repeat containing 58)
- MAT1A (methionine adenosyltransferase 1A)
- MEN1 (menin 1)
- METTL6 (methyltransferase 6, tRNA N3-cytidine)
- MEX3A (mex-3 RNA binding family member A)
- MGAT5B (alpha-1,6-mannosylglycoprotein 6-beta-N-acetylglucosaminyltransferase B)
- MRE11 (MRE11 double strand break repair nuclease)
- MTHFR (methylenetetrahydrofolate reductase)
- MYL12A (myosin light chain 12A)
- NAA50 (N-alpha-acetyltransferase 50, NatE catalytic subunit)
- NACC1 (nucleus accumbens associated 1)
- NDOR1 (NADPH dependent diflavin oxidoreductase 1)
- NDUFA5 (NADH:ubiquinone oxidoreductase subunit A5)
- NEUROD2 (neuronal differentiation 2)
- NFASC (neurofascin)
- NHERF2 (NHERF family PDZ scaffold protein 2)
- NKAPD1 (NKAP domain containing 1)
- NLGN2 (neuroligin 2)
- NRGN (neurogranin)
- NXN (nucleoredoxin)
- ONECUT3 (one cut homeobox 3)
- OR2C3 (olfactory receptor family 2 subfamily C member 3)
- PARS2 (prolyl-tRNA synthetase 2, mitochondrial)
- PEDS1 (plasmanylethanolamine desaturase 1)
- PEDS1-UBE2V1 (PEDS1-UBE2V1 readthrough)
- PGPEP1 (pyroglutamyl-peptidase I)
- PIEZO1 (piezo type mechanosensitive ion channel component 1 (Er blood group))
- PIN1 (peptidylprolyl cis/trans isomerase, NIMA-interacting 1)
- PISD (phosphatidylserine decarboxylase)
- PKM (pyruvate kinase M1/2)
- PKNOX2 (PBX/knotted 1 homeobox 2)
- PLEKHA3 (pleckstrin homology domain containing A3)
- PNPLA6 (patatin like domain 6, lysophospholipase)
- POC1A (POC1 centriolar protein A)
- POLD3 (DNA polymerase delta 3, accessory subunit)
- POTEG (POTE ankyrin domain family member G)
- POTEM (POTE ankyrin domain family member M)
- PPFIA3 (PPFI scaffold protein A3)
- PRP4K (pre-mRNA processing factor kinase PRP4K)
- PRRC2A (proline rich coiled-coil 2A)
- PRRC2B (proline rich coiled-coil 2B)
- PRRT2 (proline rich transmembrane protein 2)
- PRX (periaxin)
- PSME3 (proteasome activator subunit 3)
- PTPRF (protein tyrosine phosphatase receptor type F)
- QSOX2 (quiescin sulfhydryl oxidase 2)
- RAB15 (RAB15, member RAS oncogene family)
- RGP1 (RGP1 partner of RAB6A GEF complex)
- RICTOR (RPTOR independent companion of MTOR complex 2)
- RNF157 (ring finger protein 157)
- RPRD2 (regulation of nuclear pre-mRNA domain containing 2)
- RPRM (reprimo, TP53 dependent G2 arrest mediator homolog)
- RPS6KA4 (ribosomal protein S6 kinase A4)
- RREB1 (ras responsive element binding protein 1)
- RTBDN (retbindin)
- RTN4R (reticulon 4 receptor)
- SACK1H (scaffolding CK1 anchoring protein H)
- SALL2 (spalt like transcription factor 2)
- SCARF2 (scavenger receptor class F member 2)
- SERBP1 (SERPINE1 mRNA binding protein 1)
- SF3B3 (splicing factor 3b subunit 3)
- SIX3 (SIX homeobox 3)
- SLC26A9 (solute carrier family 26 member 9)
- SLC35H1 (solute carrier family 35 member H1)
- SLC47A1 (solute carrier family 47 member 1)
- SLC48A1 (solute carrier family 48 member 1)
- SLC4A2 (solute carrier family 4 member 2)
- SNX19 (sorting nexin 19)
- SORCS2 (sortilin related VPS10 domain containing receptor 2)
- SPATA6 (spermatogenesis associated 6)
- STK11 (serine/threonine kinase 11)
- STK38 (serine/threonine kinase 38)
- STMN3 (stathmin 3)
- STOML3 (stomatin like 3)
- SUMO1 (small ubiquitin like modifier 1)
- SUV39H1 (SUV39H1 histone lysine methyltransferase)
- TARDBP (TAR DNA binding protein)
- TFAP2B (transcription factor AP-2 beta)
- THSD4 (thrombospondin type 1 domain containing 4)
- TIGD5 (tigger transposable element derived 5)
- TOR2A (torsin family 2 member A)
- TSPYL4 (TSPY like 4)
- UBE2N (ubiquitin conjugating enzyme E2 N)
- UBE2V1 (ubiquitin conjugating enzyme E2 V1)
- UBE4B (ubiquitination factor E4B)
- USP22 (ubiquitin specific peptidase 22)
- WAC (WW domain containing adaptor with coiled-coil)
- WEE1 (WEE1 G2 checkpoint kinase)
- ZNF562 (zinc finger protein 562)

Weak evidence from PAR-CLIP, PMID 24398324 (5):
CCDC50, CREB3L2, PCGF3, PHLDA3, RAB11FIP4

Weak evidence from PAR-CLIP, PMID 26701625 (49):
- MAP2K7 (mitogen-activated protein kinase kinase 7)
- NGFR (nerve growth factor receptor)
- PTPA (protein phosphatase 2 phosphatase activator)
- SETD5 (SET domain containing 5)
- CPSF7 (cleavage and polyadenylation specific factor 7)
- HSP90AB1 (heat shock protein 90 alpha family class B member 1)
- HSPG2 (heparan sulfate proteoglycan 2)
- TRAPPC10 (trafficking protein particle complex subunit 10)
- PSAP (prosaposin)
- R3HDM4 (R3H domain containing 4)
- SRF (serum response factor)
- EIF4G1 (eukaryotic translation initiation factor 4 gamma 1)
- PLEKHM1 (pleckstrin homology and RUN domain containing M1)
- UBTF (upstream binding transcription factor)
- ARPP19 (cAMP regulated phosphoprotein 19)
- SUSD6 (sushi domain containing 6)
- ATPAF1 (ATP synthase mitochondrial F1 complex assembly factor 1)
- ZFP36 (ZFP36 zinc finger CCCH-type)
- KCNH2 (potassium voltage-gated channel subfamily H member 2)
- ADGRL1 (adhesion G protein-coupled receptor L1)
- ARL2 (ARF like GTPase 2)
- FKBP8 (FKBP prolyl isomerase 8)
- FBRS (fibrosin)
- E2F4 (E2F transcription factor 4)
- UBE2Z (ubiquitin conjugating enzyme E2 Z)
- SMTN (smoothelin)
- MYH14 (myosin heavy chain 14)
- LARP1 (La ribonucleoprotein 1, translational regulator)
- CELF1 (CUGBP Elav-like family member 1)
- CBX6 (chromobox 6)
- PPP1R9B (protein phosphatase 1 regulatory subunit 9B)
- CASTOR2 (cytosolic arginine sensor for mTORC1 subunit 2)
- TGFBR3L (transforming growth factor beta receptor 3 like)
- CNOT12 (CCR4-NOT transcription complex subunit 12)
- SLC7A5 (solute carrier family 7 member 5)
- AMOTL1 (angiomotin like 1)
- STK4 (serine/threonine kinase 4)
- SENP2 (SUMO specific peptidase 2)
- SCAMP2 (secretory carrier membrane protein 2)
- SLC2A4RG (SLC2A4 regulator)
- KMT2D (lysine methyltransferase 2D)
- HOXC8 (homeobox C8)
- AP2M1 (adaptor related protein complex 2 subunit mu 1)
- FOXO6 (forkhead box O6)
- SFN (stratifin)
- ECE1 (endothelin converting enzyme 1)
- TMEM54 (transmembrane protein 54)
- UBL5 (ubiquitin like 5)
- SZRD1 (SUZ RNA binding domain containing 1)

Weak evidence from PAR-CLIP, PMID 27292025 (7):
- CCSER2 (coiled-coil serine rich protein 2)
- MNT (MAX network transcriptional repressor)
- OTUD4 (OTU deubiquitinase 4)
- PHB2 (prohibitin 2)
- TLN1 (talin 1)
- TMEM184B (transmembrane protein 184B)
- TRIP13 (thyroid hormone receptor interactor 13)

microRNA: hsa-miR-6870-5p
